Astemizole H1-Antihistamine Blood Vessel Constriction Action Pathway (SMP0175034, PW176721)

Organism: Homo sapiens
Category: Metabolite Pathway / Drug Action

Summary:
Astemizole is a second generation antihistamine used to treat allergy symptoms. H1-antihistamines interfere with the agonist action of histamine at the H1 receptor and are administered to attenuate inflammatory process in order to treat conditions such as allergic rhinitis, allergic conjunctivitis, and urticaria. H1-antihistamines act on H1 receptors in T-cells to inhibit the immune response, in blood vessels to constrict dilated blood vessels, and in smooth muscles of lungs and intestines to relax those muscles. Allergies causes blood vessel dilation which causes swelling (edema) and fluid leakage. Astemizole inhibits the H1 histamine receptor on blood vessel endothelial cells. This normally activates the Gq signalling cascade which activates phospholipase C which catalyzes the production of Inositol 1,4,5-trisphosphate (IP3) and Diacylglycerol (DAG). Because of the inhibition, IP3 doesn't activate the release of calcium from the sarcoplasmic reticulum, and DAG doesn't activate the release of calcium into the cytosol of the endothelial cell. This causes a low concentration of calcium in the cytosol, and it, therefore, cannot bind to calmodulin. Calcium bound calmodulin is required for the activation of the calmodulin-binding domain of nitric oxide synthase. The inhibition of nitric oxide synthesis prevents the activation of myosin light chain phosphatase. This causes an accumulation of myosin light chain-phosphate which causes the muscle to contract and the blood vessel to constrict, decreasing the swelling and fluid leakage from the blood vessels caused by allergens.

Proteins:
Protein kinase C alpha type (PRKCA, P17252); Histamine H1 receptor (HRH1, P35367); Nitric oxide synthase, endothelial (NOS3, P29474); Voltage-dependent P/Q-type calcium channel subunit alpha-1A (CACNA1A, O00555); Voltage-dependent L-type calcium channel subunit beta-1 (CACNB1, Q02641); Voltage-dependent calcium channel subunit alpha-2/delta-2 (CACNA2D2, Q9NY47); Inositol 1,4,5-trisphosphate receptor type 1 (ITPR1, Q14643); Myosin light chain 3 (MYL3, P08590); Calmodulin-1 (CALM1, P0DP23); Myosin light chain kinase, smooth muscle (MYLK, Q15746); Phospholipase; Calmodulin

Genes in the diagram:
GNAQ, PLCB1, PPP1CB

Compounds and other labels in the diagram:
Activation; Astemizole; Calcium; Citrulline; diacylglycerol; FAD; Flavin Mononucleotide; Histamine; Hydrogen Ion; Inhibition; Inositol 1,4,5-trisphosphate; L-Arginine; Magnesium; Manganese; NADP; NADPH; Nitric oxide; Oxygen; Phosphatidylinositol 4,5-bisphosphate; Protein; Tetrahydrobiopterin; Water

References:
PMID 22035879, PMID 7913608, PMID 2174351, PMID 11752352, PMID 2890562, PMID 6701456, PMID 6387510, PMID 4074605, PMID 6449094, PMID 29126136, PMID 6385987, PMID 7925473, PMID 12508121, PMID 3417683, PMID 3357795, PMID 2789520, PMID 11118617